# Cysteine Metabolism (SMP0000013, PW000018)

Organism: Homo sapiens
Category: Metabolite Pathway / Metabolic

## Reactions and transport
1. Transport: L-Cysteine [Lysosome] => L-Cysteine [Cytosol]; transporter: Cystinosin (CTNS)
2. Water + L-Cysteine => Pyruvic acid + Ammonia + Hydrogen sulfide; enzyme: Cystathionine gamma-lyase (CTH); EC 4.4.1.1; in Cytoplasm
3. Oxygen + L-Cysteine => 3-Sulfinoalanine; enzyme: Cysteine dioxygenase type 1 (CDO1); EC 1.13.11.20; in Cytoplasm
4. Oxoglutaric acid + 3-Sulfinoalanine => 3-Sulfinylpyruvic acid + L-Glutamic acid; enzyme: Aspartate aminotransferase, cytoplasmic (GOT1); in Cytoplasm
5. L-Cysteine + Adenosine triphosphate + L-Glutamic acid => γ-Glutamylcysteine + Adenosine diphosphate + Phosphoric acid; enzyme: Glutamate--cysteine ligase (GCLM, GCLC); EC 6.3.2.2; in Cytoplasm
6. 3-Sulfinylpyruvic acid + Water => Pyruvic acid + Sulfite; spontaneous; in Cytoplasm
7. L-Cysteine + Adenosine triphosphate + tRNA(Cys) => Adenosine monophosphate + L-Cysteinyl-tRNA(Cys) + Pyrophosphate; enzyme: Cysteine--tRNA ligase, cytoplasmic (CARS1); EC 6.1.1.16; in Cytoplasm
8. L-Cysteine + Oxoglutaric acid <=> 3-Mercaptopyruvic acid + L-Glutamic acid; enzyme: Aspartate aminotransferase, cytoplasmic (GOT1); in Cytoplasm
9. 3-Mercaptopyruvic acid + Cyanide => Pyruvic acid + Thiocyanate; enzyme: 3-mercaptopyruvate sulfurtransferase (MPST); EC 2.8.1.2; in Cytoplasm
10. 3-Mercaptolactic acid + NAD => 3-Mercaptopyruvic acid + NADH; enzyme: L-lactate dehydrogenase A chain (LDHA); EC 1.1.1.27; in Cytoplasm

## Linked pathways
Methionine Metabolism (SMP0000033) via L-Cysteine; Sulfate/Sulfite Metabolism (SMP0000041) via 3-Sulfinoalanine; Pyruvate Metabolism (SMP0000060) via Pyruvic acid; Glycine and Serine Metabolism (SMP0000004) via L-Cysteine; Taurine and Hypotaurine Metabolism (SMP0000021) via 3-Sulfinoalanine; Pantothenate and CoA Biosynthesis (SMP0000027) via L-Cysteine; Glutamate Metabolism (SMP0000072) via L-Glutamic acid, γ-Glutamylcysteine

## Proteins
Aspartate aminotransferase, cytoplasmic (GOT1, P17174); 3-mercaptopyruvate sulfurtransferase (MPST, P25325); L-lactate dehydrogenase A chain (LDHA, P00338); Cystinosin (CTNS, O60931); Glutamate--cysteine ligase regulatory subunit (GCLM, P48507); Glutamate--cysteine ligase catalytic subunit (GCLC, P48506); Cysteine--tRNA ligase, cytoplasmic (CARS1, P49589); Cystathionine gamma-lyase (CTH, P32929); Cysteine dioxygenase type 1 (CDO1, Q16878)

## Metabolites
3-Mercaptolactic acid; 3-Mercaptopyruvic acid; 3-Sulfinoalanine; 3-Sulfinylpyruvic acid; Adenosine diphosphate; Adenosine monophosphate; Adenosine triphosphate; Ammonia; Cyanide; Hydrogen sulfide; L-Cysteine; L-Glutamic acid; NAD; NADH; Oxoglutaric acid; Oxygen; Phosphoric acid; Pyrophosphate; Pyruvic acid; Sulfite; Thiocyanate; Water; γ-Glutamylcysteine

## Description
The semi-essential amino aid cysteine is tightly regulated in the body to ensure proper levels for metabolism but maintaining levels below toxic thresholds. Cysteine can be obtained from diet or synthesized from O-acetyl-L-serine. Cystine is the dimeric form of cysteine. Cysteine is a precursor for protein synthesis and an antioxidant. Impaired cysteine metabolism has been linked with neurodegenerative disorders.

## References
PMID 16702335, PMID 29530337, PMID 1350904, PMID 14574404, PMID 15489334, PMID 7826375